Pathway figure: Humanin: a harbinger of mitochondrial-derived peptides?
Paper: Humanin: a harbinger of mitochondrial-derived peptides?. Changhan Lee, et al. Trends Endocrinol Metab. ;24(5):222-228. PMC3641182, F2
Possible Homo sapiens genes, matched automatically to the figure's text: CNTFR, BAX, STAT3, IGFBP3

Caption: Humanin has been shown to possess both intra- and extra-cellular modes of action. Within a cell, humanin interacts with pro-apoptotic proteins such as Bax and IGFBP-3, thereby preventing apoptosis. Extracellular humanin also regulates important cellular processes such as survival, metabolism, and inflammation via two types of cell surface receptors; a trimeric receptor involving CNTFR/WSX-1/gp130, which relays signals through the STAT3 signaling pathway, and the formyl-peptide receptor-like-1 (FPRL1), which relays signals through the ERK 1/2 signaling cascade.
